Polyamine Pathway and Reaction Mechanism of DHS
Trypanosomatid Deoxyhypusine Synthase Activity Is Dependent on Shared Active-Site Complementation between Pseudoenzyme Paralogs. Gustavo A. Afanador, et al. Structure. 2018 Nov 6;26(11):1499-1512.e5. PMC6221947, F1

(A) Polyamine and hypusine biosynthetic pathways in trypanosomatids. Ornithine decarboxylase (ODC), S-adenosylmethionine decarboxylase (AdoMetDC), composed of a heterodimer of AdoMetDCc and AdoMetDCp, spermidine synthase (SpdSyn), eukaryotic initiation factor 5A (eIF5A), deoxyhypusine synthase (DHS), and deoxyhypusine hydroxylase (DOHH).(B) DHS catalyzed reaction mechanism. AdoMet, S-adenosylmethionine; Put, putrescine; Spd, spermidine; DAP, diaminopropane.(C) Chemical structure of GC7, DHS inhibitor, and non-hydrolysable spermidine analog.

Possible Homo sapiens genes, matched automatically to the figure's text: EIF5A, DOHH, AN, DAP
